Organisms with evidence: not recorded in this copy
Source: MetaCyc

Reaction steps:
1. petiveriin => phenylmethanesulfenate + 2-aminoprop-2-enoate (EC 4.4.1.4)
   enzyme: petiverin lyase, gene not recorded (protein cysteine sulfoxide lyase alpha subunit + cysteine sulfoxide lyase beta subunit + cysteine sulfoxide lyase gamma subunit + cysteine sulfoxide lyase delta subunit)
2. 2 phenylmethanesulfenate => petivericin + H2O (spontaneous)
3. phenylmethanesulfenate + NAD(P)+ => (Z)-phenylmethanethial S-oxide + NAD(P)H + H+ (EC 1.1.1.M1)
   enzyme: phenylmethanesulfenate dehydrogenase, gene not recorded (protein lachrymatory-factor synthase α subunit + lachrymatory-factor synthase γ subunit + lachrymatory-factor synthase δ subunit)
   follows step 1
4. 2-aminoprop-2-enoate + H2O => pyruvate + ammonium (spontaneous)

This is the pathway (Z)-phenylmethanethial S-oxide biosynthesis

Identifier: PWY-6539
Pathway class: Sulfur-Containing Secondary Compound Biosynthesis
Expected taxonomic range: Caryophyllales
Expected taxonomic range: Allioideae
